Caption: The V. cholerae El Tor C6706 Cpx envelope stress response senses and mediates adaptation to low iron. Changes in iron homeostasis in the IM caused by iron chelation (e.g., addition of bipyridyl) induce the Cpx pathway in V. cholerae. An unknown signal (e.g., a toxic compound [represented by a star]) may be sensed directly or indirectly by the sensor kinase CpxA, which then phosphorylates the response regulator CpxR. CpxR then activates the expression of genes involved in iron acquisition in order to maintain iron homeostasis. Additionally, resistance-nodulation efflux systems are CpxR-dependently activated to pump out unknown toxic compounds that are generated during disruption of iron homeostasis in the IM.
Paper: The Vibrio cholerae Cpx Envelope Stress Response Senses and Mediates Adaptation to Low Iron. Nicole Acosta, et al. J Bacteriol. 2015 Jan;197(2):262-276. PMC4272599, F7
Pathway figure: The Vibrio cholerae Cpx Envelope Stress Response Senses and Mediates Adaptation to Low Iron
